Pathway figure: LIFU Alleviates Neuropathic Pain by Improving the KCC2 Expression and Inhibiting the CaMKIV–KCC2 Pathway in the L4–L5 Section of the Spinal Cord
Paper: LIFU Alleviates Neuropathic Pain by Improving the KCC2 Expression and Inhibiting the CaMKIV–KCC2 Pathway in the L4–L5 Section of the Spinal Cord. Ye-Hui Liao, et al. Neural Plast. 2021;2021:6659668. PMC8057881, F1
Candidate Homo sapiens genes, from OCR of the figure and alias matching: KRAS, HRAS, NRAS, MAPK3, MAPK1, SLC12A5, SERPINE2, NT5C, NT5C3A, NTRK2, PLCG1, PLCG2, HSPG2, PLCE1, PLCZ1, PLCB1, PLCB2, PLCB3, PLCB4, PLCD1, PLCD3, PLCD4, CAMK4, CREB1, CREB3, CREB5, CREB3L1, CREB3L2, CREB3L3, CREB3L4, CREM, ATF1, ATF2

Caption: Outline of the current view on the roles of the p-ERK–KCC2 and CaMKIV–KCC2signaling pathways after PNI in the induction of NP. Under normal conditions, KCC2 extrudes intracellular Cl− ions from the cell and maintains the inhibitory effect mediated by GABA receptor. PNI activates TrkB and then obstructs the translation of KCC2 through the p-ERK–KCC2 and CaMKIV–KCC2signaling pathways.
